# Levocarnitine propionate hydrochloride (USAN)
KEGG drug D04713
Also called: Dromos (TN)

Properties:
* Formula: C10H20NO4. Cl
* Exact mass: 253.1081
* Mol weight: 253.72

Efficacy:
* Replenisher (carnitine)

Classification:
* Anatomical Therapeutic Chemical (ATC) classification > A ALIMENTARY TRACT AND METABOLISM > A16 OTHER ALIMENTARY TRACT AND METABOLISM PRODUCTS > A16A OTHER ALIMENTARY TRACT AND METABOLISM PRODUCTS > A16AA Amino acids and derivatives > A16AA01 Levocarnitine

Comment:
* Source of energy substrate in the Krebs cycle (anaplerotic action) and carnitine replenisher for use in the treatment of peripheral arterial disease
* ATC code: A16AA01
* Chemical structure group: DG00143
* Product (DG00143): D02176<JP/US>

Cross-references:
* CAS: 119793-66-7
* PubChem: 47206538
* LigandBox: D04713
